One subsystem of iRC1080, a genome-scale metabolic model of Chlamydomonas reinhardtii: 2 reactions and 1 gene.

1. Pyruvate decarboxylase, chloroplast, EC 4.1.1.1
   2-(alpha-Hydroxyethyl)thiamine diphosphate -> Acetaldehyde + Thiamine diphosphate  (chloroplast)

2. Pyruvate decarboxylase, EC 4.1.1.1
   2-(alpha-Hydroxyethyl)thiamine diphosphate -> Acetaldehyde + Thiamine diphosphate  (mitochondria)
   Genes: CRv4_Au5_s3_g10466_t1

Subsystem: Glycolysis / Gluconeogenesis;Pyruvate metabolism